Pathway figure: Hedgehog signaling pathway in cancer stem cells
Paper: Targeting cancer stem cell pathways for cancer therapy. Liqun Yang, et al. Signal Transduct Target Ther. 2020;5:8. PMC7005297, F2
Text mining of the figure suggests these Homo sapiens genes: SHH, PTCH1, SMO, FOXC1, SUFU, GLI1, GLI2, PRKCI, RUNX3, SCUBE2, FBXL17, VASH2, HDAC6, BCL6, USP48, GALNT1, BMI1, WNT2, CCND1, TWIST1, CD44, NANOG
Text mining of the figure suggests these Mus musculus genes: Shh, Ptch1, Smo, Foxc1, Sufu, Gli1, Gli2, Prkci, Runx3, Scube2, Fbxl17, Vash2, Hdac6, Bcl6, Usp48, Galnt1, Bmi1, Wnt2, Ccnd1, Twist1, Cd44, Nanog

Caption: Hedgehog signaling pathway in cancer stem cells. The Hedgehog pathway plays a key role in stem maintenance, self-renewal, and regeneration of CSCs. The secreted Hh protein acts in a concentration- and time-dependent manner to initiate a series of cell responses, such as cell survival, proliferation, and differentiation. After receiving the Shh signal, the transmembrane protein receptor PTCH relieves the inhibition of the transmembrane protein SMO, which induces Gli1/2 to detach from SUFU and enter the nucleus to regulate downstream gene transcription. During activation of the Hh pathway, some proteins (IL-6, IL-27, Fbxl17 (F-box and leucine-rich repeat protein 17), PPKCI, RARα2, RUXN3, SCUBE2, HDAC6 (histone deacetylase 6), USP48, CK2α, WIP1, GALNT1, VASH2 (Vasohibin 2), BCL6, FOXC1 (forkhead box C1), and p65), microRNAs (miR-324-5p, miR-122, and miR-326), and the long noncoding RNA HDAC2 are involved in the Hedgehog pathway to affect CSC growth
